(+)-Camphor: biotransformation pathway (enviPath, community package)

Camphor exists in two enantiomers, but the (+)-isomer is more widely distributed. The bicyclic monoterpene ketone (+)-camphor is one of the major components in the leaves of common sage. Camphor and other terpenoid compounds do not accumulate in the environment due to their ready metabolism by many soil bacteria. The best studied reactions of this type are the early steps of the (+)-camphor degradation pathway which require the cytochrome P-450cam hydroxylase operon (camDCAB) on the CAM plasmid of Pseudomonas putida ATCC 17453. Reactions for the partial oxidation of (+)-camphor have been shown to proceed by an initial hydroxylation at carbon 5, followed by dehydrogenation to form 2,5-diketocamphane. Subsequent ring oxidation by a 1,2-monooxygenase, results in the formation of a 5-oxo-1,2-campholide ([http://www.ncbi.nlm.nih.gov/pubmed/8515237|Jones et al., 1993]). This 5-oxo-1,2-campholide may be unstable and undergo spontaneous cleavage to form 2-oxo-delta3-4,5,5-trimethylcyclopentenylacetate. The synthesis of 2-oxo-delta3-4,5,5-trimethylcyclopentenylacetyl-CoA was detected when an extract of (+)-camphor-grown Pseudomonas putida was incubated with 2-oxo-delta3-4,5,5-trimethylcyclopentenylacetate, CoA, ATP, and CoA ester synthetase ([http://www.ncbi.nlm.nih.gov/pubmed/6848481|Ougham et al., 1983]). The involvement of 2-oxo-delta3-4,5,5-trimethyl-cyclopentenylacetyl-CoA 1,2-monooxygenase was not experimentally established but it is suggested by the accumulation of the delta-lactone of 5-hydroxy-3,4,4-trimethyl-delta2-pimelyate from 2-oxo-delta3 -4,5,5-trimethylcyclopentenylacetate. The further metabolism of the ring cleavage remains to be elucidated.

Transformation steps:
1. (+)-Camphor (CC1(C)C2CCC1(C)C(=O)C2) => 5-exo-Hydroxycamphor (CC1(C)C2CC(=O)C1(C)C[C@@H]2O)
2. 5-exo-Hydroxycamphor (CC1(C)C2CC(=O)C1(C)C[C@@H]2O) => 2,5-Diketocamphane (CC1(C)C2CC(=O)C1(C)CC2=O)
3. 2,5-Diketocamphane (CC1(C)C2CC(=O)C1(C)CC2=O) => 2-Oxo-delta3-4,5,5-trimethylcyclopentenylacetate (CC1=CC(=O)C(CC(=O)[O-])C1(C)C)
4. 2-Oxo-delta3-4,5,5-trimethylcyclopentenylacetate (CC1=CC(=O)C(CC(=O)[O-])C1(C)C) => 2-Oxo-delta3-4,5,5-trimethylcyclopentenylacetyl-CoA (CC1=CC(=O)C(CC(=O)SCCNC(=O)CCNC(=O)C(C(C)(C)COP(=O)(O)OP(=O)(O)OCC2C(C(C(N3C=NC4=C3N=CN=C4N)O2)O)OP(=O)(O)O)O)C1(C)C)
5. 2-Oxo-delta3-4,5,5-trimethylcyclopentenylacetyl-CoA (CC1=CC(=O)C(CC(=O)SCCNC(=O)CCNC(=O)C(C(C)(C)COP(=O)(O)OP(=O)(O)OCC2C(C(C(N3C=NC4=C3N=CN=C4N)O2)O)OP(=O)(O)O)O)C1(C)C) => delta2,5-3,4,4-Trimethylpimelyl-CoA (C/C(=C/C(=O)[O-])/C(C)(C)/C=C/C(=O)SCCNC(=O)CCNC(=O)C(C(C)(C)COP(=O)(O)OP(=O)(O)OCC1C(C(C(N2C=NC3=C2N=CN=C3N)O1)O)OP(=O)(O)O)O)
6. delta2,5-3,4,4-Trimethylpimelyl-CoA (C/C(=C/C(=O)[O-])/C(C)(C)/C=C/C(=O)SCCNC(=O)CCNC(=O)C(C(C)(C)COP(=O)(O)OP(=O)(O)OCC1C(C(C(N2C=NC3=C2N=CN=C3N)O1)O)OP(=O)(O)O)O) => Acetyl-CoA (CC(=O)SCCNC(=O)CCNC(=O)C(C(C)(C)COP(=O)(O)OP(=O)(O)OCC1C(C(C(N2C=NC3=C2N=CN=C3N)O1)O)OP(=O)(O)O)O)